Text mining of the figure suggests these Homo sapiens genes: OTOG, GNL1, TG

Caption: Model of Intracellular Trafficking System in Plants and the Response to .-sensitive GNOM localizes with -resistant GNL1 to distinct but partially overlapping subdomains of the Golgi apparatus. GNOM regulates vesicle budding at the Golgi apparatus and indirectly regulate recycling of cargos through maintaining the function of /. or its subdomain is a good candidate for recycling endosomes. causes gradual translocation of GNOM from Golgi stacks to /. During this process, indirectly inhibit recycling pathways (marked by asterisk). Minor population of GNOM and GNL1 also revealed to localize at PMs to mediate endocytosis. Dotted arrows represent the inhibited trafficking pathway.
Paper: Insights into the Localization and Function of the Membrane Trafficking Regulator GNOM ARF-GEF at the Golgi Apparatus in Arabidopsis. Satoshi Naramoto, et al. Plant Cell. 2014 Jul;26(7):3062-3076. PMC4145132, F9
Pathway figure: Model of Intracellular Trafficking System in Plants and the Response to .-sensitive GNOM localizes with -resistant GNL1 to distinct but partially overlapping subdomains of the Golgi apparatus
